Pathway figure: Three main classes of regulatory small RNAs
Paper: Small RNAs: a new frontier in mosquito biology. Keira J. Lucas, et al. Trends Parasitol. ;29(6):295-303. PMC5739026, F1
Automatic matches of the figure's words to Homo sapiens gene names (unchecked): DROSHA, DICER1, AGO2, AGO1, AGO3, SCAP
Automatic matches of the figure's words to Mus musculus gene names (unchecked): Drosha, Dicer1, nt, Ago2, Ago1, Ago3, Scap

Caption: Three main classes of regulatory small RNAs. (A) miRNAs are transcribed by RNA polymerase II (RNA pol) to yield a primary miRNA (pri-miRNA) transcript, which is cleaved by Drosha to produce the precursor miRNA (pre-miRNA). These pre-miRNAs are exported from the nucleus to the cytoplasm, where they are further processed by Dcr-1 to generate an miRNA and miRNA* duplex. Once loaded into the RNA-induced silencing complex (RISC), predominately Ago-1-associated RISC, the miRNA strand guides translational repression and/or mRNA degradation of target mRNAs. (B) The siRNA pathway is subdivided into an endogenous and exogenous pathway, depending on the origin of the dsRNA trigger. Endo-siRNAs are derived from the convergent transcription of overlapping genes and structural loci; exo-siRNAs are processed from the dsRNA byproducts of virus replication or other foreign genetic material. dsRNAs derived from these sources are cleaved by the RNase III enzyme, Dcr-2, generating siRNA duplexes. These duplexes are then incorporated into a RISC. After removal of the passenger strand from the activated RISC, the remaining guide strand directs Ago-2 to complementary RNAs in the cell, resulting in their degradation. (C) piRNAs are transcribed from genomic loci termed piRNA clusters. Cleavage of these ss transcripts by Zucchini (Zuc) generates an initial pool of primary piRNAs, which are loaded into Piwi. Secondary piRNAs are generated in a slicer-dependent amplification loop. Piwi- or Aub-bound piRNAs direct the cleavage of target strands, generating piRNAs that will be bound by Ago-3 and vice versa.
